Curated chemical-gene interactions, Comparative Toxicogenomics Database (part 9 of 21)
Organism: Rattus norvegicus

- royal jelly inhibits the reaction [[the compound results in increased abundance of Cadmium] which results in decreased expression of LHCGR mRNA] (PMID 29527696)
- U 0126 inhibits the reaction [the compound results in increased phosphorylation of LIPE protein] (PMID 32892022)
- [the compound results in increased abundance of Cadmium] which results in decreased expression of LMO2 mRNA (PMID 39012411)
- [the compound results in increased abundance of Cadmium] which results in increased expression of LMOD2 mRNA (PMID 39012411)
- [the compound results in increased abundance of Cadmium] which results in increased expression of LMTK2 mRNA (PMID 39012411)
- [the compound results in increased abundance of Cadmium] which results in decreased expression of LOX mRNA (PMID 39012411)
- [the compound results in increased abundance of Cadmium] which results in decreased expression of LOXL1 mRNA (PMID 39012411)
- [the compound results in increased abundance of Cadmium] which results in decreased expression of LOXL2 mRNA (PMID 39012411)
- [the compound results in increased abundance of Cadmium] which results in increased expression of LPAR1 mRNA (PMID 39012411)
- [the compound results in increased abundance of Cadmium] which results in increased expression of LPP mRNA (PMID 39012411)
- [the compound results in increased abundance of Cadmium] which results in decreased expression of LRP12 mRNA (PMID 39012411)
- [the compound results in increased abundance of Cadmium] which results in decreased expression of LRP6 mRNA (PMID 39012411)
- [the compound results in increased abundance of Cadmium] which results in decreased expression of LRRC1 mRNA (PMID 39012411)
- [the compound results in increased abundance of Cadmium] which results in increased expression of LRRC10 mRNA (PMID 39012411)
- [the compound results in increased abundance of Cadmium] which results in decreased expression of LRRC2 mRNA (PMID 39012411)
- [the compound results in increased abundance of Cadmium] which results in decreased expression of LRRC4B mRNA (PMID 39012411)
- [the compound results in increased abundance of Cadmium] which results in increased expression of LRRC71 mRNA (PMID 39012411)
- [the compound results in increased abundance of Cadmium] which results in decreased expression of LRRC8C mRNA (PMID 39012411)
- [the compound results in increased abundance of Cadmium] which results in increased expression of LRRC8E mRNA (PMID 39012411)
- [the compound results in increased abundance of Cadmium] which results in increased expression of LRRN3 mRNA (PMID 39012411)
- [the compound results in increased abundance of Cadmium] which results in increased expression of LTF mRNA (PMID 39012411)
- [the compound results in increased abundance of Cadmium] which results in increased expression of LXN mRNA (PMID 39012411)
- [the compound results in increased abundance of Cadmium] which results in increased expression of LY6G6C mRNA (PMID 39012411)
- [the compound results in increased abundance of Cadmium] which results in increased expression of LY6G6D mRNA (PMID 39012411)
- [the compound results in increased abundance of Cadmium] which results in decreased expression of LY9 mRNA (PMID 39012411)
- [the compound results in increased abundance of Cadmium] which results in increased expression of LYZL4 mRNA (PMID 39012411)
- [the compound results in increased abundance of Cadmium] which results in increased expression of MAEL mRNA (PMID 39012411)
- [the compound results in increased abundance of Cadmium] which results in increased expression of MAFF mRNA (PMID 39012411)
- [sodium arsenite co-treated with lead acetate co-treated with the compound] affects the expression of MAG protein (PMID 23680456)
- [the compound results in increased abundance of Cadmium] which results in decreased expression of MAGT1 mRNA (PMID 39012411)
- [the compound co-treated with diallyl disulfide] results in increased expression of MALSU1 mRNA (PMID 31077537)
- [the compound results in increased abundance of Cadmium] which results in increased expression of and results in increased lipidation of MAP1LC3B protein (PMID 30933759)
- [the compound results in increased abundance of Cadmium] which results in increased expression of MAP1LC3B protein (PMID 27872163)
- the compound results in increased lipidation of and results in increased localization of MAP1LC3B protein (PMID 31650140)
- Trehalose analog inhibits the reaction [the compound results in increased lipidation of and results in increased localization of MAP1LC3B protein] (PMID 31650140)
- Acetylcysteine inhibits the reaction [the compound results in increased phosphorylation of MAP2K1 protein] (PMID 18703135)
- Acetylcysteine inhibits the reaction [the compound results in increased phosphorylation of MAP2K2 protein] (PMID 18703135)
- Acetylcysteine inhibits the reaction [the compound results in increased phosphorylation of MAP2K3 protein] (PMID 18703135)
- Acetylcysteine inhibits the reaction [the compound results in increased phosphorylation of MAP2K4 protein] (PMID 18703135)
- Acetylcysteine inhibits the reaction [the compound results in increased phosphorylation of MAP2K6 protein] (PMID 18703135)
- [the compound results in increased abundance of Cadmium] which results in increased phosphorylation of MAP2K7 protein (PMID 34767868)
- gamma-glutamylcysteine inhibits the reaction [[the compound results in increased abundance of Cadmium] which results in increased phosphorylation of MAP2K7 protein] (PMID 34767868)
- Acetylcysteine inhibits the reaction [the compound results in increased phosphorylation of MAP3K5 protein] (PMID 18703135)
- [the compound results in increased abundance of Cadmium] which results in increased expression of MAP6 mRNA (PMID 39012411)
- 10-DEBC hydrochloride inhibits the reaction [the compound results in increased phosphorylation of MAPK1 protein] (PMID 26046303)
- 1,2-bis(2-aminophenoxy)ethane N,N,N',N'-tetraacetic acid acetoxymethyl ester inhibits the reaction [the compound results in increased phosphorylation of and results in increased activity of MAPK1 protein] (PMID 21544200)
- 1,2-bis(2-aminophenoxy)ethane N,N,N',N'-tetraacetic acid acetoxymethyl ester inhibits the reaction [the compound results in increased phosphorylation of MAPK1 protein] (PMID 23876460)
- [2-(2-amino-3-methoxyphenyl)-4H-1-benzopyran-4-one co-treated with Sirolimus] inhibits the reaction [the compound results in increased phosphorylation of MAPK1 protein] (PMID 26046303)
- 2-(2-amino-3-methoxyphenyl)-4H-1-benzopyran-4-one inhibits the reaction [the compound results in increased activity of MAPK1 protein] (PMID 12717738, 15252869)
- 2-(2-amino-3-methoxyphenyl)-4H-1-benzopyran-4-one inhibits the reaction [the compound results in increased phosphorylation of MAPK1 protein] (PMID 24401988, 26046303, 9822662)
- 2-(4-morpholinyl)-8-phenyl-4H-1-benzopyran-4-one inhibits the reaction [the compound results in increased phosphorylation of MAPK1 protein] (PMID 19233221)
- 6-hydroxy-2,5,7,8-tetramethylchroman-2-carboxylic acid inhibits the reaction [the compound results in increased activity of MAPK1 protein] (PMID 12717738, 15252869)
- Acetylcysteine inhibits the reaction [the compound results in increased activity of MAPK1 protein] (PMID 12717738, 15252869, 18629305)
- Acetylcysteine inhibits the reaction [the compound results in increased phosphorylation of and results in increased activity of MAPK1 protein] (PMID 18703135)
- Acetylcysteine inhibits the reaction [the compound results in increased phosphorylation of MAPK1 protein] (PMID 23405080, 23876460, 24401988)
- Buthionine Sulfoximine promotes the reaction [the compound results in increased phosphorylation of MAPK1 protein] (PMID 24401988)
- [the compound co-treated with sodium arsenite co-treated with lead acetate] results in increased phosphorylation of MAPK1 protein (PMID 20829427)
- the compound inhibits the reaction [[Norepinephrine co-treated with Propranolol] results in increased phosphorylation of MAPK1 protein] (PMID 11880281)
- [the compound results in increased abundance of Cadmium] which results in increased phosphorylation of MAPK1 protein (PMID 30794693, 34510229)
- the compound results in increased phosphorylation of and results in increased activity of MAPK1 protein (PMID 18703135, 21544200, 9822662)
- celastrol promotes the reaction [the compound results in increased phosphorylation of MAPK1 protein] (PMID 24111524)
- Egtazic Acid inhibits the reaction [the compound results in increased phosphorylation of and results in increased activity of MAPK1 protein] (PMID 21544200)
- Glutathione inhibits the reaction [the compound results in increased activity of MAPK1 protein] (PMID 15252869)
- KN 93 inhibits the reaction [the compound results in increased phosphorylation of MAPK1 protein] (PMID 19233221, 21933187)
- PPP2CA inhibits the reaction [the compound results in increased phosphorylation of and results in increased activity of MAPK1 protein] (PMID 18703135)
- PTEN protein inhibits the reaction [the compound results in increased phosphorylation of MAPK1 protein] (PMID 26046303)
- PTEN protein promotes the reaction [10-DEBC hydrochloride inhibits the reaction [the compound results in increased phosphorylation of MAPK1 protein]] (PMID 26046303)
- pyrazolanthrone inhibits the reaction [the compound results in increased phosphorylation of MAPK1 protein] (PMID 21933187)
- Quercetin inhibits the reaction [the compound results in decreased phosphorylation of MAPK1 protein] (PMID 37460789)
- RTKI cpd inhibits the reaction [the compound results in increased phosphorylation of MAPK1 protein] (PMID 19233221)
- Sirolimus inhibits the reaction [the compound results in increased phosphorylation of MAPK1 protein] (PMID 26046303)
- [Sirolimus results in increased activity of PPP2CA protein] inhibits the reaction [the compound results in increased phosphorylation of MAPK1 protein] (PMID 26046303)
- [Sodium Selenite co-treated with coenzyme Q10] inhibits the reaction [the compound results in increased phosphorylation of MAPK1 protein] (PMID 37967787)
- Trifluoperazine inhibits the reaction [the compound results in increased phosphorylation of and results in increased activity of MAPK1 protein] (PMID 21544200)
- U 0126 inhibits the reaction [the compound results in increased phosphorylation of MAPK1 protein] (PMID 18021293, 24111524)
- Quercetin inhibits the reaction [the compound results in increased phosphorylation of MAPK10 protein] (PMID 27389774)
- 1,2-bis(2-aminophenoxy)ethane N,N,N',N'-tetraacetic acid acetoxymethyl ester inhibits the reaction [the compound results in increased phosphorylation of and results in increased activity of MAPK14 protein] (PMID 21544200)
- Acetylcysteine inhibits the reaction [the compound results in increased phosphorylation of MAPK14 protein] (PMID 18703135)
- [the compound results in increased abundance of Cadmium] which results in increased phosphorylation of MAPK14 protein (PMID 30794693)
- the compound results in increased phosphorylation of and results in increased activity of MAPK14 protein (PMID 21544200)
- doramapimod inhibits the reaction [the compound results in increased phosphorylation of MAPK14 protein] (PMID 36928142)
- Egtazic Acid inhibits the reaction [the compound results in increased phosphorylation of and results in increased activity of MAPK14 protein] (PMID 21544200)
- KN 93 inhibits the reaction [the compound results in increased phosphorylation of MAPK14 protein] (PMID 21933187)
- NCSTN promotes the reaction [[the compound results in increased abundance of Cadmium] which results in increased phosphorylation of MAPK14 protein] (PMID 30794693)
- N-(N-(3,5-difluorophenacetyl)alanyl)phenylglycine tert-butyl ester inhibits the reaction [[the compound results in increased abundance of Cadmium] which results in increased phosphorylation of MAPK14 protein] (PMID 30794693)
- [Sodium Selenite co-treated with coenzyme Q10] inhibits the reaction [the compound results in increased phosphorylation of MAPK14 protein] (PMID 37967787)
- Trifluoperazine inhibits the reaction [the compound results in increased phosphorylation of and results in increased activity of MAPK14 protein] (PMID 21544200)
- 10-DEBC hydrochloride inhibits the reaction [the compound results in increased phosphorylation of MAPK3 protein] (PMID 26046303)
- 1,2-bis(2-aminophenoxy)ethane N,N,N',N'-tetraacetic acid acetoxymethyl ester inhibits the reaction [the compound results in increased phosphorylation of and results in increased activity of MAPK3 protein] (PMID 21544200)
- 1,2-bis(2-aminophenoxy)ethane N,N,N',N'-tetraacetic acid acetoxymethyl ester inhibits the reaction [the compound results in increased phosphorylation of MAPK3 protein] (PMID 23876460)
- [2-(2-amino-3-methoxyphenyl)-4H-1-benzopyran-4-one co-treated with Sirolimus] inhibits the reaction [the compound results in increased phosphorylation of MAPK3 protein] (PMID 26046303)
- 2-(2-amino-3-methoxyphenyl)-4H-1-benzopyran-4-one inhibits the reaction [the compound results in increased activity of MAPK3 protein] (PMID 12717738, 15252869)
- 2-(2-amino-3-methoxyphenyl)-4H-1-benzopyran-4-one inhibits the reaction [the compound results in increased phosphorylation of MAPK3 protein] (PMID 24401988, 26046303, 9822662)
- 2-(4-morpholinyl)-8-phenyl-4H-1-benzopyran-4-one inhibits the reaction [the compound results in increased phosphorylation of MAPK3 protein] (PMID 19233221)
- 6-hydroxy-2,5,7,8-tetramethylchroman-2-carboxylic acid inhibits the reaction [the compound results in increased activity of MAPK3 protein] (PMID 12717738, 15252869)
- Acetylcysteine inhibits the reaction [the compound results in increased activity of MAPK3 protein] (PMID 12717738, 15252869, 18629305)
- Acetylcysteine inhibits the reaction [the compound results in increased phosphorylation of and results in increased activity of MAPK3 protein] (PMID 18703135)
- Acetylcysteine inhibits the reaction [the compound results in increased phosphorylation of MAPK3 protein] (PMID 23405080, 23876460, 24401988)
- Buthionine Sulfoximine promotes the reaction [the compound results in increased phosphorylation of MAPK3 protein] (PMID 24401988)
- [the compound co-treated with sodium arsenite co-treated with lead acetate] results in increased phosphorylation of MAPK3 protein (PMID 20829427)
- the compound inhibits the reaction [[Norepinephrine co-treated with Propranolol] results in increased phosphorylation of MAPK3 protein] (PMID 11880281)
- [the compound results in increased abundance of Cadmium] which results in increased phosphorylation of MAPK3 protein (PMID 30794693, 34510229)
- the compound results in increased phosphorylation of and results in increased activity of MAPK3 protein (PMID 18703135, 21544200, 9822662)
- celastrol promotes the reaction [the compound results in increased phosphorylation of MAPK3 protein] (PMID 24111524)
- Egtazic Acid inhibits the reaction [the compound results in increased phosphorylation of and results in increased activity of MAPK3 protein] (PMID 21544200)
- Glutathione inhibits the reaction [the compound results in increased activity of MAPK3 protein] (PMID 15252869)
- KN 93 inhibits the reaction [the compound results in increased phosphorylation of MAPK3 protein] (PMID 19233221, 21933187)
- PPP2CA inhibits the reaction [the compound results in increased phosphorylation of and results in increased activity of MAPK3 protein] (PMID 18703135)
- PTEN protein inhibits the reaction [the compound results in increased phosphorylation of MAPK3 protein] (PMID 26046303)
- PTEN protein promotes the reaction [10-DEBC hydrochloride inhibits the reaction [the compound results in increased phosphorylation of MAPK3 protein]] (PMID 26046303)
- pyrazolanthrone inhibits the reaction [the compound results in increased phosphorylation of MAPK3 protein] (PMID 21933187)
- Quercetin inhibits the reaction [the compound results in decreased phosphorylation of MAPK3 protein] (PMID 37460789)
- RTKI cpd inhibits the reaction [the compound results in increased phosphorylation of MAPK3 protein] (PMID 19233221)
- Sirolimus inhibits the reaction [the compound results in increased phosphorylation of MAPK3 protein] (PMID 26046303)
- [Sirolimus results in increased activity of PPP2CA protein] inhibits the reaction [the compound results in increased phosphorylation of MAPK3 protein] (PMID 26046303)
- Trifluoperazine inhibits the reaction [the compound results in increased phosphorylation of and results in increased activity of MAPK3 protein] (PMID 21544200)
- U 0126 inhibits the reaction [the compound results in increased phosphorylation of MAPK3 protein] (PMID 18021293, 24111524)
- 1,2-bis(2-aminophenoxy)ethane N,N,N',N'-tetraacetic acid acetoxymethyl ester inhibits the reaction [the compound results in increased phosphorylation of and results in increased activity of MAPK8 protein] (PMID 21544200)
- 1,2-bis(2-aminophenoxy)ethane N,N,N',N'-tetraacetic acid acetoxymethyl ester inhibits the reaction [the compound results in increased phosphorylation of MAPK8 protein] (PMID 31348969)
- 2-(2-amino-3-methoxyphenyl)-4H-1-benzopyran-4-one inhibits the reaction [[the compound co-treated with sodium arsenite co-treated with lead acetate] results in increased phosphorylation of MAPK8 protein] (PMID 20829427)
- [the compound co-treated with sodium arsenite co-treated with lead acetate] results in increased phosphorylation of MAPK8 protein (PMID 20829427)
- [the compound results in increased abundance of Cadmium] which results in decreased expression of MAPK8 mRNA (PMID 39012411)
- [the compound results in increased abundance of Cadmium] which results in increased phosphorylation of MAPK8 protein (PMID 30794693, 34510229, 34767868)
- the compound results in increased phosphorylation of and results in increased activity of MAPK8 protein (PMID 15618353, 21544200)
- Egtazic Acid inhibits the reaction [the compound results in increased phosphorylation of and results in increased activity of MAPK8 protein] (PMID 21544200)
- gamma-glutamylcysteine inhibits the reaction [[the compound results in increased abundance of Cadmium] which results in increased phosphorylation of MAPK8 protein] (PMID 34767868)
- KN 93 inhibits the reaction [the compound results in increased phosphorylation of MAPK8 protein] (PMID 21933187)
- N(6),N(6)-dimethyladenine inhibits the reaction [the compound results in increased phosphorylation of and results in increased activity of MAPK8 protein] (PMID 15618353)
- pyrazolanthrone inhibits the reaction [the compound results in increased phosphorylation of MAPK8 protein] (PMID 21933187, 31348969)
- Resveratrol inhibits the reaction [the compound results in increased phosphorylation of MAPK8 protein] (PMID 31433112)
- [Sodium Selenite co-treated with coenzyme Q10] inhibits the reaction [the compound results in increased phosphorylation of MAPK8 protein] (PMID 37967787)
- Trifluoperazine inhibits the reaction [the compound results in increased phosphorylation of and results in increased activity of MAPK8 protein] (PMID 21544200)
- 1,2-bis(2-aminophenoxy)ethane N,N,N',N'-tetraacetic acid acetoxymethyl ester inhibits the reaction [the compound results in increased phosphorylation of and results in increased activity of MAPK9 protein] (PMID 21544200)
- 1,2-bis(2-aminophenoxy)ethane N,N,N',N'-tetraacetic acid acetoxymethyl ester inhibits the reaction [the compound results in increased phosphorylation of MAPK9 protein] (PMID 31348969)
- 2-(2-amino-3-methoxyphenyl)-4H-1-benzopyran-4-one inhibits the reaction [[the compound co-treated with sodium arsenite co-treated with lead acetate] results in increased phosphorylation of MAPK9 protein] (PMID 20829427)
- [the compound co-treated with sodium arsenite co-treated with lead acetate] results in increased phosphorylation of MAPK9 protein (PMID 20829427)
- the compound results in increased phosphorylation of and results in increased activity of MAPK9 protein (PMID 15618353, 21544200)
- Egtazic Acid inhibits the reaction [the compound results in increased phosphorylation of and results in increased activity of MAPK9 protein] (PMID 21544200)
- N(6),N(6)-dimethyladenine inhibits the reaction [the compound results in increased phosphorylation of and results in increased activity of MAPK9 protein] (PMID 15618353)
- pyrazolanthrone inhibits the reaction [the compound results in increased phosphorylation of MAPK9 protein] (PMID 31348969)
- Trifluoperazine inhibits the reaction [the compound results in increased phosphorylation of and results in increased activity of MAPK9 protein] (PMID 21544200)
- SB 203580 inhibits the reaction [the compound results in increased phosphorylation of MAPKAPK2 protein] (PMID 9822662)
- [the compound results in increased abundance of Cadmium] which results in increased expression of and results in increased phosphorylation of MAPT protein (PMID 36868496)
- [the compound results in increased abundance of Cadmium] which results in increased expression of MAPT protein (PMID 34558789)
- MIR34A mRNA affects the reaction [[the compound results in increased abundance of Cadmium] which results in increased expression of MAPT protein] (PMID 34558789)
- Triiodothyronine inhibits the reaction [[the compound results in increased abundance of Cadmium] which results in increased expression of and results in increased phosphorylation of MAPT protein] (PMID 36868496)
- [the compound results in increased abundance of Cadmium] which results in decreased expression of MAX mRNA (PMID 39012411)
- [sodium arsenite co-treated with lead acetate co-treated with the compound] results in decreased expression of MBP protein (PMID 23680456)
- [the compound results in increased abundance of Cadmium] which results in decreased expression of MCAM mRNA (PMID 39012411)
- [the compound co-treated with diallyl disulfide] results in decreased expression of MDM2 mRNA (PMID 31077537)
- [the compound results in increased abundance of Cadmium] which results in decreased expression of MECOM mRNA (PMID 39012411)
- [the compound results in increased abundance of Cadmium] which results in increased expression of MED1 mRNA (PMID 39012411)
- [the compound results in increased abundance of Cadmium] which results in increased expression of MEFV mRNA (PMID 39012411)
- [the compound results in increased abundance of Cadmium] which results in decreased expression of MESDC1 mRNA (PMID 39012411)
- [the compound results in increased abundance of Cadmium] which results in decreased expression of MFHAS1 mRNA (PMID 39012411)
- [the compound results in increased abundance of Cadmium] which results in increased expression of MICAL1 mRNA (PMID 39012411)
- [the compound results in increased abundance of Cadmium] which results in increased expression of MICALCL mRNA (PMID 39012411)
- [the compound results in increased abundance of Cadmium] which results in increased expression of MIR1 mRNA (PMID 33652105)
- [the compound results in increased abundance of Cadmium] which results in increased expression of MIR101-2 mRNA (PMID 33652105)
- [the compound results in increased abundance of Cadmium] which results in increased expression of MIR105 mRNA (PMID 33652105)
- [the compound results in increased abundance of Cadmium] which results in decreased expression of MIR106B mRNA (PMID 33652105)
- [the compound results in increased abundance of Cadmium] which affects the expression of MIR10B mRNA (PMID 39119833)
- [the compound results in increased abundance of Cadmium] which results in increased expression of MIR10B mRNA (PMID 31654709, 32497815)
- MIR10B affects the reaction [the compound results in decreased expression of STAR protein] (PMID 32497815)
- [the compound results in increased abundance of Cadmium] which results in increased expression of MIR122 mRNA (PMID 33652105)
- [the compound results in increased abundance of Cadmium] which results in decreased expression of MIR1247 mRNA (PMID 33652105)
- [the compound results in increased abundance of Cadmium] which affects the expression of MIR125B1 mRNA (PMID 39119833)
- [the compound results in increased abundance of Cadmium] which results in increased expression of MIR126B mRNA (PMID 33652105)
- [the compound results in increased abundance of Cadmium] which results in increased expression of MIR132 mRNA (PMID 33652105)
- [the compound results in increased abundance of Cadmium] which results in increased expression of MIR133B mRNA (PMID 33652105)
- [the compound results in increased abundance of Cadmium] which results in increased expression of MIR140 mRNA (PMID 33652105)
- [the compound results in increased abundance of Cadmium] which results in decreased expression of MIR146A mRNA (PMID 31555879)
- [the compound results in increased abundance of Cadmium] which results in increased expression of MIR148A mRNA (PMID 32497815, 33652105)
- [the compound results in increased abundance of Cadmium] which results in increased expression of MIR151 mRNA (PMID 33652105)
- [the compound results in increased abundance of Cadmium] which results in increased expression of MIR152 mRNA (PMID 33652105)
- [the compound results in increased abundance of Cadmium] which affects the expression of MIR16-2 mRNA (PMID 33652105, 39119833)
- [the compound results in increased abundance of Cadmium] which affects the expression of MIR182 mRNA (PMID 39119833)
- [the compound results in increased abundance of Cadmium] which results in increased expression of MIR182 mRNA (PMID 33652105)
- [the compound results in increased abundance of Cadmium] which results in increased expression of MIR183 mRNA (PMID 33652105)
- [the compound results in increased abundance of Cadmium] which results in increased expression of MIR184 mRNA (PMID 33652105)
- [the compound results in increased abundance of Cadmium] which affects the expression of MIR185 mRNA (PMID 39119833)
- [the compound results in increased abundance of Cadmium] which results in increased expression of MIR187 mRNA (PMID 33652105)
- [the compound results in increased abundance of Cadmium] which results in increased expression of MIR18A mRNA (PMID 33652105)
- [the compound results in increased abundance of Cadmium] which results in increased expression of MIR193 mRNA (PMID 33652105)
- [the compound results in increased abundance of Cadmium] which affects the expression of MIR195 mRNA (PMID 39119833)
- [the compound results in increased abundance of Cadmium] which results in decreased expression of MIR195 mRNA (PMID 31555879)
- [the compound results in increased abundance of Cadmium] which results in increased expression of MIR196B mRNA (PMID 33652105)
- [the compound results in increased abundance of Cadmium] which results in increased expression of MIR19B2 mRNA (PMID 33652105)
- [the compound results in increased abundance of Cadmium] which results in increased expression of MIR203 mRNA (PMID 33652105)
- [the compound results in increased abundance of Cadmium] which results in increased expression of MIR208A mRNA (PMID 33652105)
- [the compound results in increased abundance of Cadmium] which affects the expression of MIR208B mRNA (PMID 39119833)
- [the compound results in increased abundance of Cadmium] which results in increased expression of MIR208B mRNA (PMID 33652105)
- [the compound results in increased abundance of Cadmium] which results in increased expression of MIR22 mRNA (PMID 32497815, 33652105)
- [the compound results in increased abundance of Cadmium] which results in increased expression of MIR223 mRNA (PMID 33652105)
- [the compound results in increased abundance of Cadmium] which affects the expression of MIR23A mRNA (PMID 39119833)
- [the compound results in increased abundance of Cadmium] which results in increased expression of MIR24-1 mRNA (PMID 33652105)
- [the compound results in increased abundance of Cadmium] which results in increased expression of MIR25 mRNA (PMID 32497815, 33652105)
- [the compound results in increased abundance of Cadmium] which results in increased expression of MIR27A mRNA (PMID 32497815, 33652105)
- MIR27A affects the reaction [the compound results in decreased expression of STAR protein] (PMID 32497815)
- [the compound results in increased abundance of Cadmium] which affects the expression of MIR27B mRNA (PMID 39119833)
- [the compound results in increased abundance of Cadmium] which results in increased expression of MIR27B mRNA (PMID 33652105)
- [the compound results in increased abundance of Cadmium] which results in increased expression of MIR290 mRNA (PMID 33652105)
- [the compound results in increased abundance of Cadmium] which results in increased expression of MIR292 mRNA (PMID 33652105)
- [the compound results in increased abundance of Cadmium] which results in increased expression of MIR29A mRNA (PMID 32497815, 33652105)
- [the compound results in increased abundance of Cadmium] which results in increased expression of MIR29B1 mRNA (PMID 33652105)
- [the compound results in increased abundance of Cadmium] which results in increased expression of MIR29C mRNA (PMID 33652105)
- [the compound results in increased abundance of Cadmium] which affects the expression of MIR3084A mRNA (PMID 39119833)
- [the compound results in increased abundance of Cadmium] which results in increased expression of MIR30A mRNA (PMID 33652105)
- [the compound results in increased abundance of Cadmium] which results in increased expression of MIR30E mRNA (PMID 33652105)
- [the compound results in increased abundance of Cadmium] which results in increased expression of MIR327 mRNA (PMID 33652105)
- [the compound results in increased abundance of Cadmium] which affects the expression of MIR328 mRNA (PMID 31654709, 39119833)
- [the compound results in increased abundance of Cadmium] which affects the expression of MIR328B mRNA (PMID 39119833)

Compound: Cadmium Chloride (MeSH D019256)
